Metabolic pathways of fibroblasts
Homo sapiens pathway, WikiPathways WP5312
Classified as: pulmonary fibrosis; classic metabolic pathway; fibroblast

Fibroblasts are known to contribute to tissue and organ connectivity by producing and secreting extracellular matrix (ECM) proteins. Although several diseases, such as fibrosis and cancer, have been linked to changes in fibroblast metabolism, the resting metabolic conditions that are present in healthy cells generally go unreported. Because fibroblasts are known to display heterogeneity, the metabolic processes of different tissues may vary. The aim was to identify and map out the general metabolic pathways present in fibroblasts. The pathways for collagen, serine, and proline, as well as glycosaminoglycan synthesis, are nearly complete. Nonetheless, dashed arrows indicate missing process steps that should be identified and included. There is a lack of data on fibroblasts' metabolic activities, and further research is required to understand the complete metabolic pathways of fibroblasts.

How the pathway is wired:
- Glucose -> Glucose (catalysed by GLUT1 (SLC2A1))
- Glucose -> G6P (catalysed by HK (GCK))
- G6P => G1P (catalysed by PGM1; PMID NA)
- G6P <=> F6P (catalysed by G6PI (GPI))
- G6P -> [Pentose Phosphate Pathway]
- G1P -> UDP-glucose (catalysed by UGP2)
- UDP-glucose -> UDP-GlcA (catalysed by UGDH; PMID 35782977)
- UDP-GlcA => Hyaluronic acid (dashed line)
- UDP-GlcA -> Dermatan sulfate [golgi apparatus] (dashed line)
- F6P -> Hyaluronic acid (dashed line)
- F6P => Dermatan sulfate [golgi apparatus] (dashed line)
- F6P -> 3PG (dashed line)
- 3PG => Serine (catalysed by (PHGDH, PSP (PSPH), PSA (PSAT1)); dashed line)
- 3PG -> Pyruvate (dashed line)
- Serine <=> Glycine (catalysed by SHMT (SHMT-1))
- Glycine is linked to Proline (this step -> Preprocollagen (transcription/translation))
- Pyruvate -> Acetyl-CoA [mitochondria] (catalysed by PDC; dashed line)
- Pyruvate <=> Lactic acid (catalysed by LDH (LDHA))
- Acetyl-CoA [mitochondria] -> [TCA cycle] [mitochondria]
- Lactic acid is linked to Lactic acid (catalysed by MCT1 (SLC16A1))
- [Pentose Phosphate Pathway] -> [Nucleotide Biosynthesis] (dashed line)
- Glutamine -> Glutamine (catalysed by SLC1A5)
- Glutamine => Glutamate (catalysed by GLS)
- Glutamine -> Glutamine [mitochondria] (catalysed by SLC1A5 [mitochondria])
- Glutamate -> GSAL (catalysed by P5CS (ALDH18A1))
- GSAL <-> P5C
- P5C -> Proline (catalysed by P5CR (PYCR1))
- Glutamine [mitochondria] => L-glutamate [mitochondria] (catalysed by GLS [mitochondria])
- L-glutamate [mitochondria] -> αKG [mitochondria] (catalysed by GLDH (GLUD1) [mitochondria])
- αKG [mitochondria] <=> [TCA cycle] [mitochondria]
- Preprocollagen -> Procollagen [endoplasmic reticulum] (catalysed by (BMP1, ADAMTS2))
- Procollagen [endoplasmic reticulum] -> Tropocollagen (catalysed by Prolyl hydroxylase (P4HA3, P4HA1, P4HA2), Lysyl hydroxylase (P3H4, P3H3, PLOD1), Hsp47 (SERPINH1); dashed line)
- Tropocollagen -> Collagen (catalysed by (LOX (LOXL2), BMP1); dashed line)
- FGFR1 stimulates [Signaling by FGFR1]
- ([Signaling by FGFR1], [Signaling by FGFR4]) stimulates [PI3K-Akt Signaling]
- ([Signaling by FGFR1], [Signaling by FGFR4]) stimulates PLC (PLCG1)
- [PI3K-Akt Signaling] -> Cell proliferation, survival, migration
- PLC (PLCG1) stimulates [IP3 and DAG Signaling]
- [IP3 and DAG Signaling] -> Cell proliferation, survival, migration
- FGFR4 stimulates [Signaling by FGFR4]
- LPAR1 stimulates [PI3K-Akt Signaling]
- LPAR1 stimulates RhoA
- LPAR1 stimulates PLC (PLCG1)
- RhoA stimulates [ROCK Activation]
- [ROCK Activation] -> Cell proliferation, survival, migration
- Fatty acid is linked to Fatty acid (catalysed by CD36)
- Fatty acid -> [Fatty acid β-oxidation]
- [Fatty acid β-oxidation] -> Acetyl-CoA [mitochondria]

Also drawn, without a connecting line: Chondroitin sulfate

Members (33): FGFR1, UGDH, CD36, PYCR1, SLC2A1, GLS, GLUD1, GPI, SHMT-1, P3H4, LPAR1, LOXL2, BMP1, FGFR4, UGP2, ADAMTS2, PHGDH, RHOA, ALDH18A1, PSPH, PLCG1, P3H3, SERPINH1, PSAT1, LDHA, GCK, SLC1A5, SLC16A1, PGM1, PLOD1, P4HA3, P4HA1, P4HA2

Compounds: Heparan sulfate, Hyaluronic acid, Chondroitin sulfate, Keratan sulfate, UDP-GlcA, Fatty acid, Dermatan sulfate, Glycine, Proline, P5C, Collagen, Serine, Glutamate, G6P, Acetyl-CoA, Pyruvate, Glutamine, αKG, Glucose, 3PG, F6P, Lactic acid, L-glutamate, G1P, UDP-glucose, Procollagen, Tropocollagen, Preprocollagen, GSAL

Linked pathways: Nucleotide Biosynthesis; Pentose Phosphate Pathway; Fatty acid β-oxidation; TCA cycle; ROCK Activation; Signaling by FGFR1; Signaling by FGFR4; PI3K-Akt Signaling; IP3 and DAG Signaling
Diagram labels: Legend; Exocytosis; Conversion; Indirect conversion; Proline biosynthesis; Stimulation/Activation; Catalysis; Glycosaminoglycan synthesis; Glutaminolysis; Transcription/Translation; Golgi Apparatus; Metabolite; Protein/gene product; Endoplasmic Reticulum; Pathway; Glycolysis; Channel protein/Transporter; Receptor; Collagen synthesis; Serine biosynthesis; Mitochondrion; Fibroblast; LPAR1 Signaling
Notes on components:
- FGFR1: Full name: Fibroblast growth factor receptor 1 Gene: FGFR1
- CD36: Full name: Platelet glycoprotein 4 Gene: CD36
- P5CR (PYCR1): Full name: Pyrroline-5-carboxylate reductase 1, mitochondrial Gene: PYCR1
- GLUT1 (SLC2A1): Full name: Solute carrier family 2, facilitated glucose transporter member 1 Gene: SLC2A1
- GLS: Full name: Glutaminase kidney isoform, mitochondrial Gene: GLS
- GLDH (GLUD1): Full name: Glutamate dehydrogenase 1 Gene: GLUD1
- G6PI (GPI): Full name: Glucose-6-phosphate isomerase Gene: GPI
- SHMT (SHMT-1): Full name: Serine hydroxymethyltransferase, cytosolic Gene: SHMT1
- P3H4: Full name: Endoplasmic reticulum protein SC65 Gene: P3H4
- LOX (LOXL2): Full name: Lysyl oxidase homolog 2 Gene: LOXL2
- BMP1: Full name: Bone morphogenetic protein 1 Gene: BMP1
- FGFR4: Full name: Fibroblast growth factor receptor 4 Gene: FGFR4
- UGP2: Full name: UTP--glucose-1-phosphate uridylyltransferase Gene: UGP2
- ADAMTS2: Full name: A disintegrin and metalloproteinase with thrombospondin motifs 2 Gene: ADAMTS2
- PHGDH: Full name: D-3-phosphoglycerate dehydrogenase Gene: PHGDH
- RhoA: Full name: Transforming protein RhoA/Ras homolog family member A Gene: RHOA
- P5CS (ALDH18A1): Full name: Delta-1-pyrroline-5-carboxylate synthase Gene: ALDH18A1
- PSP (PSPH): Full name: Phosphoserine phosphatase Gene: PSPH
- PLC (PLCG1): Full name: 1-phosphatidylinositol 4,5-bisphosphate phosphodiesterase gamma-1 Gene: PLCG1
- P3H3: Full name: Prolyl 3-hydroxylase 3 Gene: P3H3
- Hsp47 (SERPINH1): Full name: Serpin H1 Gene: SERPINH1
- PSA (PSAT1): Full name: Phosphoserine aminotransferase Gene: PSAT1
- LDH (LDHA): Full name: L-lactate dehydrogenase A chain Gene: LDHA
- HK (GCK): Full name: Hexokinase-4 Gene: GCK
- SLC1A5: Full name: Neutral amino acid transporter B(0) Gene: SLC1A5
- MCT1 (SLC16A1): Full name: Monocarboxylate transporter 1 Gene: SLC16A1
- PGM1: Full name: Phosphoglucomutase-1 Gene: PGM1
- PLOD1: Full name: Procollagen-lysine,2-oxoglutarate 5-dioxygenase 1 Gene: PLOD1
- P4HA3: Full name: Prolyl 4-hydroxylase subunit alpha-3 Gene: P4HA3
- P4HA1: Full name: Prolyl 4-hydroxylase subunit alpha-1 Gene: P4HA1
- P4HA2: Full name: Prolyl 4-hydroxylase subunit alpha-2 Gene: P4HA2
Literature for components:
- Hyaluronic acid: PMID NA
- CD36: PMID 32694811
- GLUT1 (SLC2A1): PMID 30879738
- GLDH (GLUD1): PMID NA
- G6PI (GPI): PMID 28803808
- SHMT (SHMT-1): PMID NA
- LOX (LOXL2): PMID NA
- BMP1: PMID NA
- UGP2: PMID 17322528
- ADAMTS2: PMID NA
- Hsp47 (SERPINH1): PMID 21683254
- LDH (LDHA): PMID 11276087
- HK (GCK): PMID 7742312
- GLS: PMID 32943735
- SLC1A5: PMID 32943735
- MCT1 (SLC16A1): PMID 12946269
- PGM1: PMID 32221390
- GSAL: PMID 29694413
References:
- Jarett Casale et al. (2022) Biochemistry, Glycosaminoglycans StatPearls [Internet]. PMID NA
- Zhan D et al. (2022) Targeting UDP-α-d-glucose 6-dehydrogenase alters the CNS tumor immune microenvironment and inhibits glioblastoma growth. Genes Dis. PMID 35782977
- Ishida Y et al. (2011) Hsp47 as a collagen-specific molecular chaperone. Methods Enzymol. PMID 21683254
- Yoo HC et al. (2020) Glutamine reliance in cell metabolism. Exp Mol Med. PMID 32943735
- . DOI DOI: 10.1016/B978-0-12-416687-5.00014-2
- Rachel Para et al. (2019) Metabolic Reprogramming as a Driver of Fibroblast Activation in PulmonaryFibrosis American Journal of the Medical Sciences. PMID NA
- J.Chiang (2014) Liver Physiology: Metabolism and Detoxification Pathobiology of Human Disease. PMID NA
- Timothy D. Hewitson et al. (2021) A Metabolic Reprogramming of Glycolysis and Glutamine Metabolism Is a Requisite for Renal Fibrogenesis—Why and How? Sec. Renal Physiology and Pathophysiology. PMID NA
- Olutobi Oyinlade et al. (2018) Targeting UDP-α-D-glucose 6-dehydrogenase inhibits glioblastoma growth and migration Oncogene. PMID NA
- J. Chiang (2014) Liver Physiology: Metabolism and Detoxification https://www.sciencedirect.com/science/article/pii/B9780123864567042027. PMID NA
- Sze, J.H. et al. (2016) Biotechnological production of hyaluronic acid: a mini review Biotech. PMID NA
- N.V.Bhagavan et al. (2015) Chapter 14 - Carbohydrate Metabolism II: Gluconeogenesis, Glycogen Synthesis and Breakdown, and Alternative Pathways Essentials of Medical Biochemistry (Second Edition). PMID NA
- Karen E.Burke (2009) Prevention and Treatment of Aging Skin with Topical Antioxidants Skin Aging Handbook. PMID NA
- Tim Cundy et al. (2018) Mutations That Alter the Carboxy-Terminal-Propeptide Cleavage Site of the Chains of Type I Procollagen Are Associated With a Unique Osteogenesis Imperfecta Phenotype Journal of Bone and Mineral Research. PMID NA
- Ivano Amelio et al. (2014) Serine and glycine metabolism in cancer Trends in Biochemical Sciences. PMID NA
- Young-Mi Kim et al. (2011) The human lysyl oxidase-like 2 protein functions as an amine oxidase toward collagen and elastin Molecular Biology Reports. PMID NA
- Andrew Beenken et al. (2009) The FGF family: biology, pathophysiology and therapy Nature Reviews Drug Discovery. PMID NA
- Geraldo LHM et al. (2021) Role of lysophosphatidic acid and its receptors in health and disease: novel therapeutic strategies. Signal Transduct Target Ther. PMID 33526777
- Read JA et al. (2001) Structural basis for altered activity of M- and H-isozyme forms of human lactate dehydrogenase. Proteins. PMID 11276087
- Thoden JB et al. (2007) The molecular architecture of glucose-1-phosphate uridylyltransferase. Protein Sci. PMID 17322528
- Para R et al. (2019) Metabolic Reprogramming as a Driver of Fibroblast Activation in Pulmonary Fibrosis. Am J Med Sci. PMID 30879738
- Galić S et al. (2003) The loop between helix 4 and helix 5 in the monocarboxylate transporter MCT1 is important for substrate selection and protein stability. Biochem J. PMID 12946269
- Mojzikova R et al. (2018) Two novel mutations (p.(Ser160Pro) and p.(Arg472Cys)) causing glucose-6-phosphate isomerase deficiency are associated with erythroid dysplasia and inappropriately suppressed hepcidin. Blood Cells Mol Dis. PMID 28803808
- Oyinlade O et al. (2018) Targeting UDP-α-D-glucose 6-dehydrogenase inhibits glioblastoma growth and migration. Oncogene. PMID 29479058
- Xu LZ et al. (1995) Sugar specificity of human beta-cell glucokinase: correlation of molecular models with kinetic measurements. Biochemistry. PMID 7742312
- Efrat Kessler (2013) Procollagen C-Endopeptidase Handbook of Proteolytic Enzymes. PMID NA
- Backe PH et al. (2020) Structural basis for substrate and product recognition in human phosphoglucomutase-1 (PGM1) isoform 2, a member of the α-D-phosphohexomutase superfamily. Sci Rep. PMID 32221390
- Timothy D. Hewitson et al. (2021) A Metabolic Reprogramming of Glycolysis and Glutamine Metabolism Is a Requisite for Renal Fibrogenesis—Why and How? Frontiers in Physiology. PMID NA
- Rabinowitz JD et al. (2019) A metabolic strategy to reverse fibrosis? Nat Metab. PMID 32694811
- Hiroshi Nonaka et al. (2019) Design strategy for serine hydroxymethyltransferase probes based on retro-aldol-type reaction Nature Communications. PMID NA
- Wang S et al. (2022) Metabolic Regulation of Fibroblast Activation and Proliferation during Organ Fibrosis. Kidney Dis (Basel). PMID 35527985
- J. Tarrant (2017) Emerging Translatable Safety Biomarkers Comprehensive Medicinal Chemistry III. PMID NA
- Li M et al. (2022) The Role of Amino Acids in Endothelial Biology and Function. Cells. PMID 35456051
- Cappelletti P et al. (2018) Proline oxidase controls proline, glutamate, and glutamine cellular concentrations in a U87 glioblastoma cell line. PLoS One. PMID 29694413
- Egger S et al. (2011) Structure and mechanism of human UDP-glucose 6-dehydrogenase. J Biol Chem. PMID 21502315